Organism: Mus musculus

Receptors in cell-cell communication lists:
- Gpr171 (G protein-coupled receptor 171): listed by ConnectomeDB2025, LIANA mouse consensus; PMID 24043826
- Gpr83 (G protein-coupled receptor 83): listed by ConnectomeDB2025; PMID 35605991
- NONE: listed by Yuzwa 2016

Ligand: Pcsk1n
Protein name: ProSAAS